Taurine and hypotaurine metabolism in Rickettsia helvetica
Subsystem of Lesiczka2024 - Genome-scale metabolic model of Rickettsia helvetica (BioModels MODEL2404170002), a genome-scale metabolic model of Rickettsia helvetica. It holds 3 reactions and 3 genes.
The model assigns no subsystems; reactions are grouped by the KEGG pathway of their KEGG reaction, so a group may be only a fragment of its pathway.

reaction | equation | compartment | EC | gene rule | PMID
Acetate kinase | Acetate + ATP <-> Acetyl phosphate + ADP | cytosol | 2.7.2.1, 2.7.2.15 | Ir9_Rh_00710 | -
Phosphotransacetylase | Acetyl-CoA + Phosphate <-> Acetyl phosphate + Coenzyme A | cytosol | 2.3.1.8 | Ir9_Rh_00709 | -
Glutamate dehydrogenase  NAD | L-Glutamate + H2O + Nicotinamide adenine dinucleotide <-> 2-Oxoglutarate + H+ + Nicotinamide adenine dinucleotide - reduced + Ammonium | cytosol | 1.4.1.2, 1.4.1.3, 1.4.1.4 | Ir9_Rh_00288 | -